luteolin biosynthesis (MetaCyc pathway; reactions matched in BKMS-react)

- anthocyanidin synthase (EC 1.14.20.4) [Arabidopsis thaliana LDOX]; flavone synthase I (EC 1.14.20.5): (2S)-naringenin + 2-oxoglutarate + O2 = apigenin + succinate + H2O + CO2
   note: flavone synthase I; natural substrates
   ids: KEGG R02445; MetaCyc RXN-7686; BRENDA BS371268
- flavone synthase II (EC 1.14.19.76): (2S)-naringenin + reduced [NADPH-hemoprotein reductase] + dioxygen = apigenin + oxidized [NADPH-hemoprotein reductase] + H2O + H+
   note: natural substrates, generic, protein
   ids: MetaCyc RXN-7650
- flavonoid 3'-monooxygenase (EC 1.14.14.82) [Arabidopsis thaliana CYP75B1]: (2S)-naringenin + dioxygen + reduced [NADPH-hemoprotein reductase] = (2S)-eriodictyol + oxidized [NADPH-hemoprotein reductase] + H2O + H+
   note: natural substrates, generic, protein
   ids: MetaCyc RXN-7652
- flavone synthase I (EC 1.14.20.5): (2S)-eriodictyol + 2-oxoglutarate + O2 = luteolin + succinate + CO2 + H2O
   note: flavone synthase I; natural substrates
   ids: KEGG R03590; MetaCyc RXN-7687; BRENDA BS386857
- flavone synthase II (EC 1.14.19.76): (2S)-eriodictyol + reduced [NADPH-hemoprotein reductase] + dioxygen = luteolin + oxidized [NADPH-hemoprotein reductase] + H2O
   note: natural substrates, generic, protein
   ids: MetaCyc RXN-7653
- flavonoid 3'-monooxygenase (EC 1.14.14.82) [Arabidopsis thaliana CYP75B1]: apigenin + reduced [NADPH-hemoprotein reductase] + dioxygen = luteolin + oxidized [NADPH-hemoprotein reductase] + H2O
   note: natural substrates, generic, protein
   ids: MetaCyc RXN66-587
Gene names in square brackets are Swiss-Prot proteins with that EC number.